A compound

Properties:
- Formula: C16H16O7
- Exact mass: 320.0896
- Mol weight: 320.29

Reactions:
- 2 this compound <=> Actinorhodin (R06697)
- Dihydrokalafungin dihydroquinone form + Reduced FMN + Oxygen <=> this compound + FMN + H2O (R09313, EC 1.14.14.-)

Pathways:
- Biosynthesis of type II polyketide products (map01057)
- Biosynthesis of secondary metabolites (map01110)

Name of this compound: DHKred-OH
KEGG compound C18358
Also called: Hydroxylated dihydrokalafungin dihydroquinone

Cross-references:
- PubChem: 124489032
